Regulation of glucose metabolic process enabled by cyp2r1 Drer
Organism: Danio rerio
Type: Gene Ontology causal activity model
Gene products: cyp2r1

Activities:
1. activity of cyp2r1 [mutant phenotype: PMID 35474468]
   is causally upstream of or within vitamin D3 metabolic process [mutant phenotype: PMID 35474468]
2. activity of cyp2r1 [mutant phenotype: PMID 35474468]
   is causally upstream of or within regulation of glucose metabolic process [mutant phenotype: PMID 35474468]